V5-1: pathway-derived functional interactions
Reactome functional interaction network. Organism: Homo sapiens.

V5-1 acts on [catalysis, same complex, shared input] VAV1, VAV2, VAV3.
V5-1 acts on [catalysis] BTK, C2, C4A, C4B, GAB2, GRAP2, GRB2, ITK, LAT, LAT2, LCP2, PRKCQ, RAC1, SHC1, SOS1, TEC.
V5-1 acts on and is acted on by [activation, catalysis, same complex, shared input] C1QA, C1QB, C1QC.
V5-1 acts on and is acted on by [catalysis, same complex, shared input] CD247, CD3G, FCGR1A, FCGR2A, FCGR3A, IGHG1, IGHG2, IGHG3, IGHG4, IGHV, IGHV1-2, IGHV1-46, IGHV1-69, IGHV2-5, IGHV2-70, IGHV3-11, IGHV3-13, IGHV3-23, IGHV3-30, IGHV3-33, IGHV3-48, IGHV3-53, IGHV3-7, IGHV3-9, IGHV4-34, IGHV4-39, IGHV4-59, IGHV7-81, IGLC1, IGLC2, IGLC3, IGLC6, IGLC7, PLCG1, PLCG2, SYK.
V5-1 acts on and is acted on by [catalysis, shared input] IGKC, IGKV1-12, IGKV1-16, IGKV1-17, IGKV1-33, IGKV1-39, IGKV1-5, IGKV1D-12, IGKV1D-16, IGKV2-29, IGKV2-30, IGKV2D-28, IGKV2D-30, IGKV2D-40, IGKV3-11, IGKV3-15, IGKV3-20, IGKV3D-20, IGKV4-1, IGKV5-2, IGLV, IGLV1-40, IGLV1-44, IGLV1-47, IGLV1-51, IGLV2-11, IGLV2-14, IGLV2-23, IGLV2-8, IGLV3-1, IGLV3-19, IGLV3-21, IGLV3-25, IGLV3-27, IGLV6-57, IGLV7-43, V1-11, V1-13, V1-16, V1-20, V1-3, V1-5, V1-7, V1-9, V2-11, V2-15, V2-17, V2-19, V2-8, V3-2, V3-3, V3-4, V4-1, V4-2, V4-6, V5-4, V5-6.
V5-1 is acted on by [activation] CRP.
V5-1 is acted on by [catalysis, same complex] LYN.
V5-1 is acted on by [catalysis] FGR, FYN, HCK, SRC, YES1.
V5-1 is functionally linked, without direction, to [same complex, shared input] CRK, DOCK1, ELMO1, ELMO2, FCAMR, FCER1A, FCER1G, FCGR2B, MS4A2, PIK3CA, PIK3CB, PIK3R1, PIK3R2, SERPING1.
V5-1 is functionally linked, without direction, to [same complex] AMBP, C1R, C1S, IGHA1, IGHA2, IGHE, JCHAIN.
V5-1 is functionally linked, without direction, to [shared input] ACTR2, ACTR3, ARPC1A, ARPC1B, ARPC2, ARPC3, ARPC4, ARPC5, MYH2, MYO1C.